Tricarboxylic acid cycle in Leishmania braziliensis

Class: Carbohydrate metabolism

Sub-pathway: isocitrate from oxaloacetate
Step 1 of 2: Probable citrate synthase, mitochondrial, gene LbrM18_V2.0760, UniProt A4H9H8, EC 2.3.3.16
  oxaloacetate + acetyl-CoA + H2O = citrate + CoA + H(+) [RHEA:16845]
  Location: Mitochondrion matrix
